Organism: Homo sapiens

Ligands in cell-cell communication lists:
WNT2 (Protein Wnt-2): listed by CellCall (via LIANA), CellChatDB (via LIANA), CellChatDB v2, Cellinker (via LIANA), ICELLNET v2, LIANA consensus, OmniPath ligrecextra; WNT signalling; secreted signaling; KEGG: hsa04310; Wnt pathway; PMID 23209147, 19038973, 24032637, 35303793, 12138115
WNT7A (Protein Wnt-7a): listed by CellCall (via LIANA), CellChatDB (via LIANA), CellChatDB v2, Cellinker (via LIANA), ICELLNET v2, LIANA consensus, OmniPath ligrecextra; WNT signalling; secreted signaling; KEGG: hsa04310; Wnt pathway; PMID 23209147, 15705594
WNT1 (Proto-oncogene Wnt-1): listed by CellCall (via LIANA), CellChatDB (via LIANA), CellChatDB v2, Cellinker (via LIANA), LIANA consensus, OmniPath ligrecextra; WNT signalling; secreted signaling; KEGG: hsa04310; PMID 23209147, 9147651
WNT10A (Protein Wnt-10a): listed by CellCall (via LIANA), CellChatDB (via LIANA), CellChatDB v2, Cellinker (via LIANA), LIANA consensus, OmniPath ligrecextra; WNT signalling; secreted signaling; KEGG: hsa04310; PMID 23209147
WNT10B (Protein Wnt-10b): listed by CellCall (via LIANA), CellChatDB (via LIANA), CellChatDB v2, Cellinker (via LIANA), LIANA consensus, OmniPath ligrecextra; WNT signalling; secreted signaling; KEGG: hsa04310; PMID 23209147
WNT16 (Protein Wnt-16): listed by CellCall (via LIANA), CellChatDB (via LIANA), CellChatDB v2, Cellinker (via LIANA), LIANA consensus, OmniPath ligrecextra; WNT signalling; secreted signaling; KEGG: hsa04310; PMID 23209147
WNT2B (Protein Wnt-2b): listed by CellCall (via LIANA), CellChatDB (via LIANA), CellChatDB v2, Cellinker (via LIANA), LIANA consensus, OmniPath ligrecextra; WNT signalling; secreted signaling; KEGG: hsa04310; PMID 23209147
WNT3 (Proto-oncogene Wnt-3): listed by CellCall (via LIANA), CellChatDB (via LIANA), CellChatDB v2, Cellinker (via LIANA), LIANA consensus, OmniPath ligrecextra; WNT signalling; secreted signaling; KEGG: hsa04310; PMID 23209147
WNT3A (Protein Wnt-3a): listed by CellCall (via LIANA), CellChatDB (via LIANA), CellChatDB v2, Cellinker (via LIANA), LIANA consensus, OmniPath ligrecextra; WNT signalling; secreted signaling; KEGG: hsa04310; PMID 23209147, 18606138
WNT4 (Protein Wnt-4): listed by CellCall (via LIANA), CellChatDB (via LIANA), CellChatDB v2, Cellinker (via LIANA), LIANA consensus, OmniPath ligrecextra; WNT signalling; secreted signaling; KEGG: hsa04310; PMID 23209147
WNT6 (Protein Wnt-6): listed by CellCall (via LIANA), CellChatDB (via LIANA), CellChatDB v2, Cellinker (via LIANA), LIANA consensus, OmniPath ligrecextra; WNT signalling; secreted signaling; KEGG: hsa04310; PMID 23209147
WNT7B (Protein Wnt-7b): listed by CellCall (via LIANA), CellChatDB (via LIANA), CellChatDB v2, Cellinker (via LIANA), LIANA consensus, OmniPath ligrecextra; WNT signalling; secreted signaling; KEGG: hsa04310; PMID 23209147
WNT8A (Protein Wnt-8a): listed by CellCall (via LIANA), CellChatDB (via LIANA), CellChatDB v2, Cellinker (via LIANA), LIANA consensus, OmniPath ligrecextra; WNT signalling; secreted signaling; KEGG: hsa04310; PMID 23209147
WNT8B (Protein Wnt-8b): listed by CellCall (via LIANA), CellChatDB (via LIANA), CellChatDB v2, Cellinker (via LIANA), LIANA consensus, OmniPath ligrecextra; WNT signalling; secreted signaling; KEGG: hsa04310; PMID 23209147
WNT9A (Protein Wnt-9a): listed by CellCall (via LIANA), CellChatDB (via LIANA), CellChatDB v2, Cellinker (via LIANA), LIANA consensus, OmniPath ligrecextra; WNT signalling; secreted signaling; KEGG: hsa04310; PMID 23209147
WNT9B (Protein Wnt-9b): listed by CellCall (via LIANA), CellChatDB (via LIANA), CellChatDB v2, Cellinker (via LIANA), LIANA consensus, OmniPath ligrecextra; WNT signalling; secreted signaling; KEGG: hsa04310; PMID 23209147, 20093360
WNT5B (Protein Wnt-5b): listed by CellCall (via LIANA), Cellinker (via LIANA), ICELLNET (via LIANA), LIANA consensus
APCDD1 (Protein APCDD1): listed by OmniPath ligrecextra; inhibition
BAMBI (BMP and activin membrane-bound inhibitor homolog): listed by OmniPath ligrecextra; stimulation
RNF43 (E3 ubiquitin-protein ligase RNF43): listed by OmniPath ligrecextra; inhibition
ZNRF3 (E3 ubiquitin-protein ligase ZNRF3): listed by OmniPath ligrecextra; inhibition

Receptor: FZD9+LRP6